MNXR173710: aldehyde decarbonylase

Reaction: carbon monoxide(1+) + RH = Long-chain aldehyde
Not balanced or not checked.
EC numbers: 4.1.99.5 (aldehyde oxygenase (deformylating))

The same reaction in each source database:
- ModelSEED rxn16308 (aldehyde decarbonylase; R09466): Long-chain aldehyde = CO + RH
